TIMM9: pathway-derived functional interactions
Reactome functional interaction network. Organism: Homo sapiens.

- TIMM9 is functionally linked, without direction, to [same complex, shared input] SLC25A6, TIMM10B, TIMM22, YME1L1.
- TIMM9 is functionally linked, without direction, to [same complex] TIMM10.